EC 3.4.11.10, bacterial leucyl aminopeptidase (SABIO-RK enzyme)
Other names: Aeromonas proteolytica aminopeptidase
Class: Hydrolases > Acting on peptide bonds (peptide hydrolases) > Aminopeptidases

Reactions measured:
- H2O + L-Leucinyl-p-nitroanilide <-> L-Leucine + 4-Nitroaniline
- H2O + Met-Leu-p-nitroanilide <-> 4-Nitroaniline + Met-Leu
- H2O + L-Arginyl-p-nitroanilide <-> L-Arginine + 4-Nitroaniline
- H2O + L-Lysyl-p-nitroanilide <-> L-Lysine + 4-Nitroaniline
- H2O + L-Valine-p-nitroanilide <-> L-Valine + 4-Nitroaniline
- H2O + L-Alanyl-p-nitroanilide <-> L-Alanine + 4-Nitroaniline
- H2O + Glycine-p-nitroanilide <-> Glycine + 4-Nitroaniline
- H2O + L-gamma-Glutamyl-p-nitroanilide <-> L-Glutamate + 4-Nitroaniline
- H2O + Aspartic acid-p-nitroanilide <-> L-Aspartate + 4-Nitroaniline
- H2O + L-Phenylalanine-p-nitroanilide <-> L-Phenylalanine + 4-Nitroaniline
- H2O + Prolyl-p-nitroanilide <-> 4-Nitroaniline + Proline
- H2O + Ala-Pro-4-Nitroanilide <-> 4-Nitroaniline + Ala-Pro